Dichlorodiphenyl Dichloroethylene
Gallus gallus, Comparative Toxicogenomics Database, MeSH D003633

Dichlorodiphenyl Dichloroethylene results in increased activity of protein:
- ESR1 (PMID 18801367)

Interactions in context:
- Dichlorodiphenyl Dichloroethylene inhibits the reaction [[6-fluorotestosterone co-treated with Norgestrel] binds to and results in increased activity of AR protein] (PMID 33049310)
- [DDT co-treated with o,p'-DDT co-treated with Mitotane co-treated with Dichlorodiphenyldichloroethane co-treated with Dichlorodiphenyl Dichloroethylene] results in decreased expression of AVBD1 mRNA (PMID 30307967)
- [DDT co-treated with o,p'-DDT co-treated with Mitotane co-treated with Dichlorodiphenyldichloroethane co-treated with Dichlorodiphenyl Dichloroethylene] results in decreased expression of AVBD6 mRNA (PMID 30307967)
- [DDT co-treated with o,p'-DDT co-treated with Mitotane co-treated with Dichlorodiphenyldichloroethane co-treated with Dichlorodiphenyl Dichloroethylene] results in decreased expression of AVBD7 mRNA (PMID 30307967)
- [DDT co-treated with o,p'-DDT co-treated with Mitotane co-treated with Dichlorodiphenyldichloroethane co-treated with Dichlorodiphenyl Dichloroethylene] results in increased expression of CYP17A1 mRNA (PMID 30307967)
- [DDT co-treated with o,p'-DDT co-treated with Mitotane co-treated with Dichlorodiphenyldichloroethane co-treated with Dichlorodiphenyl Dichloroethylene] results in decreased expression of DEFB4A mRNA (PMID 30307967)
- [DDT co-treated with o,p'-DDT co-treated with Mitotane co-treated with Dichlorodiphenyldichloroethane co-treated with Dichlorodiphenyl Dichloroethylene] results in increased expression of ELOVL2 mRNA (PMID 30307967)
- Dichlorodiphenyl Dichloroethylene binds to and results in increased activity of ESR1 protein (PMID 33049310)
- Dichlorodiphenyl Dichloroethylene inhibits the reaction [Dexamethasone binds to NR3C1 protein] (PMID 2053848)
- [DDT co-treated with o,p'-DDT co-treated with Mitotane co-treated with Dichlorodiphenyldichloroethane co-treated with Dichlorodiphenyl Dichloroethylene] results in increased expression of SQLE mRNA (PMID 30307967)
